A drug

## Properties
- Formula: C12H15N3. HCl
- Exact mass: 237.1033
- Mol weight: 237.73

## Efficacy
- Vasoconstrictor, Sympathomimetic

Name of this drug: Indanazoline hydrochloride
KEGG drug D08076
Also called: Farial (TN)

## Classification
- Anatomical Therapeutic Chemical (ATC) classification > R RESPIRATORY SYSTEM > R01 NASAL PREPARATIONS > R01A DECONGESTANTS AND OTHER NASAL PREPARATIONS FOR TOPICAL USE > R01AA Sympathomimetics, plain > R01AA15 Indanazoline

## Comment
- ATC code: R01AA15
- Chemical structure group: DG01393

## Cross-references
- CAS: 56601-85-5
- PubChem: 96024766
- LigandBox: D08076
- NIKKAJI: J586.624C
